Organism: Homo sapiens

Receptors in cell-cell communication lists:
- ACKR3 (Atypical chemokine receptor 3): listed by MetaLinksDB; metabolite binding; score 209
- ADORA1 (Adenosine receptor A1): listed by MetaLinksDB; metabolite binding; score 209
- ADORA2A (Adenosine receptor A2a): listed by MetaLinksDB; metabolite binding; score 209
- ADORA2B (Adenosine receptor A2b): listed by MetaLinksDB; metabolite binding; score 209
- ADRA1A (Alpha-1A adrenergic receptor): listed by MetaLinksDB; metabolite binding; score 937; metabolite inhibition
- ADRA1B (Alpha-1B adrenergic receptor): listed by MetaLinksDB; metabolite binding; score 942; metabolite inhibition
- ADRA1D (Alpha-1D adrenergic receptor): listed by MetaLinksDB; metabolite binding; score 777
- ADRA2A (Alpha-2A adrenergic receptor): listed by MetaLinksDB; metabolite binding; score 913; metabolite inhibition
- ADRA2C (Alpha-2C adrenergic receptor): listed by MetaLinksDB; metabolite binding; score 913
- ADRB1 (Beta-1 adrenergic receptor): listed by MetaLinksDB; metabolite binding; score 209
- ADRB2 (Beta-2 adrenergic receptor): listed by MetaLinksDB; metabolite binding; score 209
- ADRB3 (Beta-3 adrenergic receptor): listed by MetaLinksDB; metabolite binding; score 209
- AGTR1 (Type-1 angiotensin II receptor): listed by MetaLinksDB; metabolite binding; score 209
- AGTR2 (Type-2 angiotensin II receptor): listed by MetaLinksDB; metabolite binding; score 209
- APLNR (Apelin receptor): listed by MetaLinksDB; metabolite binding; score 209
- AVPR1A (Vasopressin V1a receptor): listed by MetaLinksDB; metabolite binding; score 209
- AVPR1B (Vasopressin V1b receptor): listed by MetaLinksDB; metabolite binding; score 209
- AVPR2 (Vasopressin V2 receptor): listed by MetaLinksDB; metabolite binding; score 209
- BDKRB1 (B1 bradykinin receptor): listed by MetaLinksDB; metabolite binding; score 209
- BRS3 (Bombesin receptor subtype-3): listed by MetaLinksDB; metabolite binding; score 209
- CCKAR (Cholecystokinin receptor type A): listed by MetaLinksDB; metabolite binding; score 209
- CCKBR (Gastrin/cholecystokinin type B receptor): listed by MetaLinksDB; metabolite binding; score 209
- CCR1 (C-C chemokine receptor type 1): listed by MetaLinksDB; metabolite binding; score 209
- CCR3 (C-C chemokine receptor type 3): listed by MetaLinksDB; metabolite binding; score 209
- CCR4 (C-C chemokine receptor type 4): listed by MetaLinksDB; metabolite binding; score 209
- CCR5 (C-C chemokine receptor type 5): listed by MetaLinksDB; metabolite binding; score 209
- CCR9 (C-C chemokine receptor type 9): listed by MetaLinksDB; metabolite binding; score 209
- CNR1 (Cannabinoid receptor 1): listed by MetaLinksDB; metabolite binding; score 209
- CNR2 (Cannabinoid receptor 2): listed by MetaLinksDB; metabolite binding; score 209
- CXCR4 (C-X-C chemokine receptor type 4): listed by MetaLinksDB; metabolite binding; score 209
- CXCR6 (C-X-C chemokine receptor type 6): listed by MetaLinksDB; metabolite binding; score 209
- DRD2 (Dopamine receptor D2): listed by MetaLinksDB; metabolite binding; score 338
- DRD3 (Dopamine receptor D3): listed by MetaLinksDB; metabolite binding; score 459
- DRD4 (Dopamine receptor D4): listed by MetaLinksDB; metabolite binding; score 416
- DRD5 (Dopamine receptor D5): listed by MetaLinksDB; metabolite binding; score 209
- EDNRA (Endothelin-1 receptor): listed by MetaLinksDB; metabolite binding; score 209
- EDNRB (Endothelin receptor type B): listed by MetaLinksDB; metabolite binding; score 209
- FFAR4 (Free fatty acid receptor 4): listed by MetaLinksDB; metabolite binding; score 209
- GALR1 (Galanin receptor type 1): listed by MetaLinksDB; metabolite binding; score 209
- GALR2 (Galanin receptor type 2): listed by MetaLinksDB; metabolite binding; score 209
- GALR3 (Galanin receptor type 3): listed by MetaLinksDB; metabolite binding; score 209
- GHSR (Growth hormone secretagogue receptor type 1): listed by MetaLinksDB; metabolite binding; score 209
- GNRHR (Gonadotropin-releasing hormone receptor): listed by MetaLinksDB; metabolite binding; score 209
- GPR119 (Glucose-dependent insulinotropic receptor): listed by MetaLinksDB; metabolite binding; score 209
- GPR12 (G protein-coupled receptor 12): listed by MetaLinksDB; metabolite binding; score 209
- GPR135 (G protein-coupled receptor 135): listed by MetaLinksDB; metabolite binding; score 209
- GPR139 (Probable G protein-coupled receptor 139): listed by MetaLinksDB; metabolite binding; score 209
- GPR142 (G protein-coupled receptor 142): listed by MetaLinksDB; metabolite binding; score 209
- GPR148 (Probable G protein-coupled receptor 148): listed by MetaLinksDB; metabolite binding; score 209
- GPR150 (Probable G protein-coupled receptor 150): listed by MetaLinksDB; metabolite binding; score 209
- GPR151 (G protein-coupled receptor 151): listed by MetaLinksDB; metabolite binding; score 209
- GPR173 (Probable G protein-coupled receptor 173): listed by MetaLinksDB; metabolite binding; score 209
- GPR176 (G protein-coupled receptor 176): listed by MetaLinksDB; metabolite binding; score 209
- GPR19 (Probable G protein-coupled receptor 19): listed by MetaLinksDB; metabolite binding; score 209
- GPR22 (G protein-coupled receptor 22): listed by MetaLinksDB; metabolite binding; score 209
- GPR26 (G protein-coupled receptor 26): listed by MetaLinksDB; metabolite binding; score 209
- GPR27 (Probable G protein-coupled receptor 27): listed by MetaLinksDB; metabolite binding; score 209
- GPR3 (G protein-coupled receptor 3): listed by MetaLinksDB; metabolite binding; score 209
- GPR37 (Prosaposin receptor GPR37): listed by MetaLinksDB; metabolite binding; score 209
- GPR37L1 (G protein-coupled receptor 37-like 1): listed by MetaLinksDB; metabolite binding; score 209
- GPR39 (G protein-coupled receptor 39): listed by MetaLinksDB; metabolite binding; score 209
- GPR45 (Probable G protein-coupled receptor 45): listed by MetaLinksDB; metabolite binding; score 209
- GPR52 (G protein-coupled receptor 52): listed by MetaLinksDB; metabolite binding; score 209
- GPR6 (G protein-coupled receptor 6): listed by MetaLinksDB; metabolite binding; score 209
- GPR61 (G protein-coupled receptor 61): listed by MetaLinksDB; metabolite binding; score 209
- GPR62 (G protein-coupled receptor 62): listed by MetaLinksDB; metabolite binding; score 209
- GPR63 (Probable G protein-coupled receptor 63): listed by MetaLinksDB; metabolite binding; score 209
- GPR65 (G protein-coupled receptor 65): listed by MetaLinksDB; metabolite binding; score 209
- GPR78 (G protein-coupled receptor 78): listed by MetaLinksDB; metabolite binding; score 209
- GPR83 (G protein-coupled receptor 83): listed by MetaLinksDB; metabolite binding; score 209
- GPR84 (G protein-coupled receptor 84): listed by MetaLinksDB; metabolite binding; score 209
- GPR85 (Probable G protein-coupled receptor 85): listed by MetaLinksDB; metabolite binding; score 209
- GPR88 (G protein-coupled receptor 88): listed by MetaLinksDB; metabolite binding; score 209
- GRPR (Gastrin-releasing peptide receptor): listed by MetaLinksDB; metabolite binding; score 209
- HCRTR1 (Orexin/Hypocretin receptor type 1): listed by MetaLinksDB; metabolite binding; score 284
- HCRTR2 (Orexin receptor type 2): listed by MetaLinksDB; metabolite binding; score 279
- HRH1 (Histamine H1 receptor): listed by MetaLinksDB; metabolite binding; score 918; metabolite inhibition
- HRH2 (Histamine H2 receptor): listed by MetaLinksDB; metabolite binding; score 271
- HRH3 (Histamine H3 receptor): listed by MetaLinksDB; metabolite binding; score 209
- HRH4 (Histamine H4 receptor): listed by MetaLinksDB; metabolite binding; score 209
- HTR1A (5-hydroxytryptamine receptor 1A): listed by MetaLinksDB; metabolite binding; score 981; metabolite activation
- HTR1B (5-hydroxytryptamine receptor 1B): listed by MetaLinksDB; metabolite binding; score 282
- HTR1E (5-hydroxytryptamine receptor 1E): listed by MetaLinksDB; metabolite binding; score 209
- HTR1F (5-hydroxytryptamine receptor 1F): listed by MetaLinksDB; metabolite binding; score 209
- HTR2B (5-hydroxytryptamine receptor 2B): listed by MetaLinksDB; metabolite binding; score 924
- HTR2C (5-hydroxytryptamine receptor 2C): listed by MetaLinksDB; metabolite binding; score 965; metabolite activation
- HTR4 (5-hydroxytryptamine receptor 4): listed by MetaLinksDB; metabolite binding; score 267
- HTR5A (5-hydroxytryptamine receptor 5A): listed by MetaLinksDB; metabolite binding; score 209
- HTR6 (5-hydroxytryptamine receptor 6): listed by MetaLinksDB; metabolite binding; score 209
- HTR7 (5-hydroxytryptamine receptor 7): listed by MetaLinksDB; metabolite binding; score 414
- KCNH2 (Voltage-gated inwardly rectifying potassium channel KCNH2): listed by MetaLinksDB; metabolite inhibition; score 938
- KISS1R (KiSS-1 receptor): listed by MetaLinksDB; metabolite binding; score 209
- LPAR1 (Lysophosphatidic acid receptor 1): listed by MetaLinksDB; metabolite binding; score 209
- LPAR2 (Lysophosphatidic acid receptor 2): listed by MetaLinksDB; metabolite binding; score 209
- LPAR3 (Lysophosphatidic acid receptor 3): listed by MetaLinksDB; metabolite binding; score 209
- LTB4R (Leukotriene B4 receptor 1): listed by MetaLinksDB; metabolite binding; score 209
- LTB4R2 (Leukotriene B4 receptor 2): listed by MetaLinksDB; metabolite binding; score 209
- MC1R (Melanocyte-stimulating hormone receptor): listed by MetaLinksDB; metabolite binding; score 209
- MC2R (Adrenocorticotropic hormone receptor): listed by MetaLinksDB; metabolite binding; score 209
- MC3R (Melanocortin receptor 3): listed by MetaLinksDB; metabolite binding; score 209
- MC4R (Melanocortin receptor 4): listed by MetaLinksDB; metabolite binding; score 209
- MC5R (Melanocortin receptor 5): listed by MetaLinksDB; metabolite binding; score 209
- MCHR1 (Melanin-concentrating hormone receptor 1): listed by MetaLinksDB; metabolite binding; score 209
- MCHR2 (Melanin-concentrating hormone receptor 2): listed by MetaLinksDB; metabolite binding; score 209
- MLNR (Motilin receptor): listed by MetaLinksDB; metabolite binding; score 209
- NMBR (Neuromedin-B receptor): listed by MetaLinksDB; metabolite binding; score 209
- NMUR1 (Neuromedin-U receptor 1): listed by MetaLinksDB; metabolite binding; score 209
- NMUR2 (Neuromedin-U receptor 2): listed by MetaLinksDB; metabolite binding; score 209
- NPBWR2 (Neuropeptides B/W receptor type 2): listed by MetaLinksDB; metabolite binding; score 209
- NPFFR1 (Neuropeptide FF receptor 1): listed by MetaLinksDB; metabolite binding; score 209
- NPFFR2 (Neuropeptide FF receptor 2): listed by MetaLinksDB; metabolite binding; score 209
- NPSR1 (Neuropeptide S receptor): listed by MetaLinksDB; metabolite binding; score 209
- NPY1R (Neuropeptide Y receptor type 1): listed by MetaLinksDB; metabolite binding; score 209
- NPY2R (Neuropeptide Y receptor type 2): listed by MetaLinksDB; metabolite binding; score 209
- NPY4R (Neuropeptide Y receptor type 4): listed by MetaLinksDB; metabolite binding; score 209
- NPY5R (Neuropeptide Y receptor type 5): listed by MetaLinksDB; metabolite binding; score 209
- NTSR1 (Neurotensin receptor type 1): listed by MetaLinksDB; metabolite binding; score 209
- NTSR2 (Neurotensin receptor type 2): listed by MetaLinksDB; metabolite binding; score 209
- OPN1LW (Long-wave-sensitive opsin 1): listed by MetaLinksDB; metabolite binding; score 209
- OPN1SW (Short-wave-sensitive opsin 1): listed by MetaLinksDB; metabolite binding; score 209
- OPN3 (Opsin-3): listed by MetaLinksDB; metabolite binding; score 209
- OPN4 (Melanopsin): listed by MetaLinksDB; metabolite binding; score 209
- OPN5 (Opsin-5): listed by MetaLinksDB; metabolite binding; score 209
- OPRD1 (Delta-type opioid receptor): listed by MetaLinksDB; metabolite binding; score 209
- OPRK1 (Kappa-type opioid receptor): listed by MetaLinksDB; metabolite binding; score 209
- OPRL1 (Nociceptin receptor): listed by MetaLinksDB; metabolite binding; score 209
- OPRM1 (Mu-type opioid receptor): listed by MetaLinksDB; metabolite binding; score 209
- OXTR (Oxytocin receptor): listed by MetaLinksDB; metabolite binding; score 290
- PRLHR (Prolactin-releasing peptide receptor): listed by MetaLinksDB; metabolite binding; score 209
- PROKR1 (Prokineticin receptor 1): listed by MetaLinksDB; metabolite binding; score 209
- PROKR2 (Prokineticin receptor 2): listed by MetaLinksDB; metabolite binding; score 209
- PTGDR (Prostaglandin D2 receptor): listed by MetaLinksDB; metabolite binding; score 209
- PTGER1 (Prostaglandin E2 receptor EP1 subtype): listed by MetaLinksDB; metabolite binding; score 209
- PTGER2 (Prostaglandin E2 receptor EP2 subtype): listed by MetaLinksDB; metabolite binding; score 209
- PTGER3 (Prostaglandin E2 receptor EP3 subtype): listed by MetaLinksDB; metabolite binding; score 209
- PTGER4 (Prostaglandin E2 receptor EP4 subtype): listed by MetaLinksDB; metabolite binding; score 209
- PTGFR (Prostaglandin F2-alpha receptor): listed by MetaLinksDB; metabolite binding; score 209
- PTGIR (Prostacyclin receptor): listed by MetaLinksDB; metabolite binding; score 209
- QRFPR (Pyroglutamylated RF-amide peptide receptor): listed by MetaLinksDB; metabolite binding; score 209
- RHO (Rhodopsin): listed by MetaLinksDB; metabolite binding; score 209
- RXFP3 (Relaxin-3 receptor 1): listed by MetaLinksDB; metabolite binding; score 209
- RXFP4 (Relaxin-3 receptor 2): listed by MetaLinksDB; metabolite binding; score 209
- SLC6A4 (Sodium-dependent serotonin transporter): listed by MetaLinksDB; metabolite inhibition; score 950
- SSTR1 (Somatostatin receptor type 1): listed by MetaLinksDB; metabolite binding; score 209
- SSTR2 (Somatostatin receptor type 2): listed by MetaLinksDB; metabolite binding; score 209
- SSTR4 (Somatostatin receptor type 4): listed by MetaLinksDB; metabolite binding; score 209
- SSTR5 (Somatostatin receptor type 5): listed by MetaLinksDB; metabolite binding; score 209
- TAAR1 (Trace amine-associated receptor 1): listed by MetaLinksDB; metabolite binding; score 209
- TAAR2 (Trace amine-associated receptor 2): listed by MetaLinksDB; metabolite binding; score 209
- TAAR5 (Trace amine-associated receptor 5): listed by MetaLinksDB; metabolite binding; score 209
- TAAR6 (Trace amine-associated receptor 6): listed by MetaLinksDB; metabolite binding; score 209
- TAAR8 (Trace amine-associated receptor 8): listed by MetaLinksDB; metabolite binding; score 209
- TBXA2R (Thromboxane A2 receptor): listed by MetaLinksDB; metabolite binding; score 209
- TRHR (Thyrotropin-releasing hormone receptor): listed by MetaLinksDB; metabolite binding; score 209
- UTS2R (Urotensin-2 receptor): listed by MetaLinksDB; metabolite binding; score 209

Ligand: Trazodone